Curated chemical-gene interactions, Comparative Toxicogenomics Database
Organism: Bos taurus

The compound results in decreased activity of protein:
- SLC6A2 (PMID 11359867)

The compound results in increased activity of protein:
- SLC6A2 (PMID 11359867)

The compound results in increased expression of mRNA:
- SLC6A2 (PMID 11359867)

Interactions in context:
- Cycloheximide inhibits the reaction [the compound results in increased activity of SLC6A2 protein] (PMID 11359867)
- Dactinomycin inhibits the reaction [the compound results in increased activity of SLC6A2 protein] (PMID 11359867)

Compound: Clozapine (MeSH D003024)
